Pathway figure: Pathogenesis of Huntington’s Disease: An Emphasis on Molecular Pathways and Prevention by Natural Remedies
Paper: Pathogenesis of Huntington’s Disease: An Emphasis on Molecular Pathways and Prevention by Natural Remedies. Zainab Irfan, et al. Brain Sci. 2022 Oct;12(10):1389. PMC9599635, F1
Candidate Homo sapiens genes, from OCR of the figure and alias matching: CTD, TBP, TF

Caption: CREB protein pathway in Normal individual and HD diseased patient. In normal individuals, CREB binding with CRE enables normal neuronal responses by activating a cascade of transcriptional factors (A) while in Huntington’s disease patients, due to mutant htt gene, CRE transcriptional cascade breaks, and there is no attachment of CBP and TAFII 130 with CRE. Pol II dispositioned (B).
